MNXR170169: amine N-methyltransferase

Reaction: S-adenosyl-L-homocysteine + H(+) + a methylated tertiary amine = S-adenosyl-L-methionine + a tertiary amine
Mass and charge balanced.
EC numbers: 2.1.1.49 (amine N-methyltransferase)

The same reaction in each source database:
- Rhea 53928: a tertiary amine + S-adenosyl-L-methionine = a methylated tertiary amine + S-adenosyl-L-homocysteine + H(+)
